Text mining of the figure suggests these Homo sapiens genes: TNFRSF1B, CXCR4, NFKB1, CXCL12, TNF

Caption: A proposed model of cross-talks among mast cells, T cells, and tumor cells leading to mast cell-mediated immunosuppressive and protumorigenic effects in the GC microenvironment. CXCL12-CXCR4 chemotaxis mediates the recruitment and accumulation of mast cells into the GC microenvironment, which could be up-regulated PD-L1 expression via NF-κB signaling pathway activation by tumor-derived TNF-α. Mast cells inhibit T-cell proliferation and function in a PD-L1-dependent manner in GC, which promotes GC progression
Paper: Increased intratumoral mast cells foster immune suppression and gastric cancer progression through TNF-α-PD-L1 pathway. Yipin Lv, et al. J Immunother Cancer. 2019;7:54. PMC6390584, F7
Pathway figure: A proposed model of cross-talks among mast cells, T cells, and tumor cells leading to mast cell-mediated immunosuppressive and protumorigenic effects in the GC microenvironment
